Organism: Staphylococcus aureus

Member: 2-succinylbenzoate--CoA ligase, gene menE, UniProt Q53634, EC 6.2.1.26
  2-succinylbenzoate + ATP + CoA = 2-succinylbenzoyl-CoA + AMP + diphosphate [RHEA:17009]
  Evidence for the pathway: by sequence model

Pathway: menaquinone biosynthesis (quinol/quinone metabolism) in Staphylococcus aureus.
